Type: protein
Organism: Homo sapiens

Targets:
- [this protein] up-regulates the activity of GNA12 by binding. PMID 35302493
- [this protein] up-regulates the activity of GNA13 by binding. PMID 35302493
- [this protein] up-regulates the activity of GNA14 by binding. PMID 31160049, PMID 35302493
- [this protein] up-regulates the activity of GNA15 by binding. PMID 37742189, PMID 35302493
- [this protein] up-regulates the activity of GNAL by binding. PMID 31160049
- [this protein] up-regulates the activity of GNAO1 by binding. PMID 37742189, PMID 35302493
- [this protein] up-regulates the activity of GNAQ by binding. PMID 35302493
- [this protein] up-regulates the activity of GNAS by binding. PMID 31160049, PMID 37742189, PMID 35302493
- [this protein] up-regulates the activity of GNAZ by binding. PMID 35302493

Regulator: ADRB1
Identifier: P08588
Protein name: Beta-1 adrenergic receptor